Organism: Dictyostelium discoideum
Source: Gene Ontology annotations (dictyBase)

Targets (2):
- fpaA (P52285), cytosolic glycoprotein FP21: target of N-acetylgalactosaminide beta-1,3-galactosyltransferase activity, direct assay, PMID 12244067
- Q557E4: target of N-acetylgalactosaminide beta-1,3-galactosyltransferase activity, direct assay, PMID 12244067

Protein: pgtA
Regulator gene: DDB_G0283761, GlcNAc transferase
